Curated chemical-gene interactions, Comparative Toxicogenomics Database
Organism: Homo sapiens

The compound results in increased expression of mRNA:
- ALYREF, AOC3, BTN2A1, CFP, CLEC3B, CYP1A1, CYP1A2, ELOB, ERICH2, FAM209A, FAM90A1, FAM90A7, FBLL1, GADD45B, GPR199P, H1-1, H1-6, HBEGF, LRTM3, MAFB, MIA, NIPBL-DT, NXF1, NXT2, PAPOLA, PMAIP1, POLR2A, POLR2H, POLR2K, RNU11, RNU4ATAC, RNU6ATAC, SBSN, SCARNA2, SNORA13, SNORA14A, SNORA14B, SNORA15, SNORA16B, SNORA19, SNORA20, SNORA21, SNORA22, SNORA23, SNORA27, SNORA28, SNORA2A, SNORA2B, SNORA2C, SNORA30, SNORA37, SNORA38, SNORA38B, SNORA3B, SNORA4, SNORA44, SNORA46, SNORA47, SNORA48, SNORA51, SNORA53, SNORA54, SNORA55, SNORA6, SNORA60, SNORA63, SNORA64, SNORA67, SNORA71A, SNORA71B, SNORA71C, SNORA71D, SNORA74A, SNORA79, SNORA80A, SNORA80B, SNORA80E, SNORA84, SNORA9, SNORD101, SNORD104, SNORD105B, SNORD110, SNORD111, SNORD117, SNORD12, SNORD12B, SNORD159, SNORD15A, SNORD16, SNORD17, SNORD1B, SNORD21, SNORD24, SNORD25, SNORD26, SNORD27, SNORD28, SNORD29, SNORD30, SNORD32A, SNORD32B, SNORD33, SNORD35B, SNORD37, SNORD3B-1, SNORD41, SNORD42A, SNORD42B, SNORD43, SNORD45A, SNORD45C, SNORD46, SNORD49A, SNORD4B, SNORD53, SNORD55, SNORD56, SNORD56B, SNORD58A, SNORD59A, SNORD59B, SNORD62A, SNORD65, SNORD67, SNORD68, SNORD69, SNORD7, SNORD70, SNORD71, SNORD74, SNORD82, SNORD83A, SNORD83B, SNORD84, SNORD86, SNORD88C, SNORD89, SNORD90, SNORD91A, SNORD92, SNORD94, SNORD95, SNORD96A, SNORD96B, SNORD97, SNORD99, SNRNP48, SPEF1, TCEA1 (PMID 32106047)
- ELOA, TESMIN, UPF3B, VMO1 (PMID 32106047)

The compound results in decreased expression of mRNA:
- AKAP13, MT-CYB, FCHSD2, H1-3, H1-4, H1-5, H2AC11, H2AC17, H2AC4, H3C1, H3C7, H3C8, H4C3, H4C4, H4C5, H4C8, H2AC12, H2AC13, H3C2, H4C1, H4C13, KLF12, MVB12B, PRINS, ROR1, SNCAIP, SNORA58, SNORA70, SNORA70B, SNORA70C, SNORA70D, SNORA70E, SNORA70F, SNORA70G, SNORD47, SNORD60, ZDHHC14, ZMIZ1, ZMYND8, ZNRF3 (PMID 32106047)

The compound results in increased phosphorylation of protein:
- CHEK1, TP53 (PMID 32106047)

The compound results in increased expression of protein:
- H2AX (PMID 32106047)

Interactions in context:
- [Aflatoxin B1 co-treated with the compound] results in increased expression of H2AX protein (PMID 33984424)
- the compound promotes the reaction [Aflatoxin B1 results in increased expression of H2AX protein] (PMID 33984424)

Effects on cell and tissue processes:
- the compound results in increased apoptotic process, in Caco-2 Cells (PMID 32106047)
- the compound results in increased apoptotic process, in HCT116 Cells (PMID 32106047)
- [the compound results in increased apoptotic process] which results in increased expression of ANXA5 protein, in Caco-2 Cells (PMID 32106047)
- [the compound results in increased apoptotic process] which results in increased expression of ANXA5 protein, in HCT116 Cells (PMID 32106047)
- the compound results in increased cell death, in Caco-2 Cells (PMID 32106047)
- the compound results in decreased cell population proliferation, in Caco-2 Cells (PMID 32106047)
- the compound results in decreased cell population proliferation, in HCT116 Cells (PMID 32106047)
- the compound results in decreased cellular metabolic process, in HeLa Cells (PMID 33984424)
- the compound results in increased cellular response to DNA damage stimulus, in Caco-2 Cells (PMID 32106047)
- the compound results in increased DNA modification, in Caco-2 Cells (PMID 32106047)
- the compound results in increased micronucleus organization, in Caco-2 Cells (PMID 32106047)
- [the compound results in increased negative regulation of mitotic cell cycle] which results in decreased mitotic DNA replication, in Caco-2 Cells (PMID 32106047)
- [the compound results in increased negative regulation of mitotic cell cycle] which results in decreased mitotic DNA replication, in HCT116 Cells (PMID 32106047)
- the compound results in increased necrotic cell death, in HCT116 Cells (PMID 32106047)
- the compound results in increased negative regulation of mitotic cell cycle, in Caco-2 Cells (PMID 32106047)
- the compound results in increased negative regulation of mitotic cell cycle, in HCT116 Cells (PMID 32106047)
- the compound affects reactive oxygen species metabolic process, in Caco-2 Cells (PMID 32106047)
- [the compound affects reactive oxygen species metabolic process] which results in increased abundance of Reactive Oxygen Species, in Caco-2 Cells (PMID 32106047)
- the compound affects superoxide anion generation, in Caco-2 Cells (PMID 32106047)
- [the compound affects superoxide anion generation] which results in increased abundance of Superoxides, in Caco-2 Cells (PMID 32106047)

Compound: versicolorin A (MeSH C029826)
